MNXR203762: reaction in the MetaNetX namespace

Reaction: diphosphate (MNXM11) + 4'-adenylylneomycin B (MNXM1412663) = ATP (MNXM3) + neomycin B (MNXM95425)
Mass and charge balanced.

The same reaction in each source database:
- Rhea 83675: neomycin B + ATP = 4'-adenylylneomycin B + diphosphate
